Type: complex
Organism: Homo sapiens

Targets:
- [this complex] up-regulates the activity of YY1 by binding. PMID 20887952
- [this complex] is a component of [this complex]/YY1 (complex). PMID 20887952

Regulator: SUZ12/EZH2
Identifier: SIGNOR-C77
Members: SUZ12, EZH2